Pathway figure: Regulation of canonical and noncanonical pathways of NFKB activation by cylindromatosis (CYLD)
Paper: CYLD: a tumor suppressor deubiquitinase regulating NF-κB activation and diverse biological processes. S-C Sun. Cell Death Differ. ;17(1):25-34. PMC5848464, F1
Candidate Homo sapiens genes, from OCR of the figure and alias matching: CD40, LTBR, TRAF2, TRAF3, CYLD, TAB2, RELB, BCL3, RELA, CCND1

Caption: Regulation of canonical and noncanonical pathways of NF-κB activation by cylindromatosis (CYLD). NF-κB can be activated by canonical and noncanonical pathways, which rely on IκB degradation and p100 processing, respectively. Noncanonical NF-κB signaling involves receptor-mediated degradation of negative regulatory ubiquitin ligase complex, c-IAP/TRAF2/TRAF3, and accumulation of NIK. The canonical pathway involves K63 type of ubiquitination of several signaling components, particularly receptor-interacting protein 1 (RIP1), which is required for the recruitment and activation of IκB kinase (IKK) and its activating kinase, Tak1. This pathway can be stimulated by various immune receptors, including TNFR1 (shown in the figure), IL-1R, TLRs, antigen receptors, etc (not shown). Activation of IKK by TNFR1 involves RIP1 ubiquitination by the E3 ubiquitin ligases, TRAF2, and cIAP1 and 2 (cIAP1/2)., Additionally, K63-linked ubiquitination of an NF-κB coactivator, Bcl3, promotes its nuclear translocation and, thereby, enhances NF-κB function. The different NF-κB complexes regulate distinct target genes, although they may function cooperatively in many cases. CYLD deubiquitinates the canonical NF-κB signaling components and Bcl3, and negatively regulates the NF-κB activation and Bcl3 nuclear translocation. Additionally, CYLD may also indirectly inhibit the atypical NF-κB pathways, as the inducible expression of noncanonical NF-κB members, RelB and NF-κB2 p100, and the coactivator, Bcl3, depends on the canonical NF-κB activation
